Kinetic measurements of one enzymatic reaction
Pseudomonas putida: (S)-mandelate dehydrogenase (EC 1.1.99.31), mdlB (P20932). Source: Role of glycine 81 in (S)-mandelate dehydrogenase from Pseudomonas putida in substrate specificity and oxidase activity (PMID 15311930).
  - forward direction; recombinant; pH 7.5, 20 °C; Km(Indolelactate) 0.0009 ± 0.0001 M, kcat 1 ± 0.01 s^-1
  - forward direction

Reaction: Riboflavin-5-phosphate + Indolelactate <-> Reduced FMN + Indolepyruvate (SABIO-RK)